Automatic matches of the figure's words to Homo sapiens gene names (unchecked): C2, MASP1, MASP2, C3, C4A, C4B, CFD, CFB, C5, CFH, CFI, C7, C6

Caption: S-Nitrosylated components of the complement cascade. The complement system can be activated through three distinct pathways, designated classical, lectin, and alternative. The classical pathway is activated upon binding of C1q to antigen–antibody immune complexes, which triggers activation of two proteases, C1r and C1s, to form a complex with C1q known as the C1 complex. The C1 complex then cleaves C4 and C2, whose fragments combine to form C3 convertase (C4bC2b). The lectin pathway is activated by binding carbohydrates such as mannose-binding protein (MBP) or ficolins on the surface of pathogens, which activate two proteases, MASP1 and MASP2 (mannose-binding serine proteases 1 and 2). These proteases subsequently cleave C4 and C2, whose fragments combine to form the same C3 convertase as in the classical pathway. The alternative pathway is activated by spontaneous hydrolysis of C3 to C3–H2O, which binds complement Factor B (CFB) and complement Factor D (CFD) to generate C3 convertase (C3(H2O)Bb), which then cleaves other C3 molecules to C3b. The alternative pathway also forms an amplification loop by generating C3 convertase (C3bBb), which continues to cleave C3, thereby enhancing the effect of activation. Both C3 convertases (C4bC2b and C3bBb) cleave C3 into C3a and C3b. C3b can combine with two different C3 convertases to form C5 convertase: C4bC2aC3b from the classical and lectin pathways, and C3bBbC3b from the alternative pathway. This process cleaves C5 into C5a and C5b. C3a and C5a are anaphylatoxins that bind to C3aR and C5aR, respectively, to recruit immune cells to sites of injury or infection. These immune cells then secrete pro-inflammatory cytokines. Complement component C3b and its inactivated product, iC3b, which is cleaved by complement Factor I (CFI) along with complement Factor H (CFH), opsonize or tag pathogens, immune complexes, or synapses for phagocytic removal by microglia bearing their receptor, CR3. C5b binds C6, C7, C8, and multiple copies of C9 to form a channel in the cell membrane (designated C5b-9 or MAC [membrane attack complex]), leading to cell lysis. Multiple components of the complement system can be S-nitrosylated, as illustrated at right
Paper: Redox modulation of the complement cascade contributes to synapse loss in Alzheimer's disease. Chang-ki Oh, et al. Neurotherapeutics. 2025 Oct;22(6). PMC12664466, F3
Pathway figure: S-Nitrosylated components of the complement cascade
